Pathway: fatty acid biosynthesis
Organism: Rhizobium rhizogenes (strain K84 / ATCC BAA-868) (Agrobacterium radiobacter)

Class: Lipid metabolism

Member: 3-hydroxydecanoyl-[acyl-carrier-protein] dehydratase, gene fabA (Arad_0158), UniProt B9JGS3, EC 4.2.1.59, 5.3.3.14
  a (3R)-hydroxyacyl-[ACP] = a (2E)-enoyl-[ACP] + H2O [RHEA:13097]
  (3R)-hydroxydecanoyl-[ACP] = (2E)-decenoyl-[ACP] + H2O [RHEA:41860]
  (2E)-decenoyl-[ACP] = (3Z)-decenoyl-[ACP] [RHEA:23568]
  Location: Cytoplasm
  Evidence for the pathway: by sequence model
Member: Beta-ketoacyl-[acyl-carrier-protein] synthase III, gene fabH (Arad_1772), UniProt B9JCY9, EC 2.3.1.180
  malonyl-[ACP] + acetyl-CoA + H(+) = 3-oxobutanoyl-[ACP] + CO2 + CoA [RHEA:12080]
  Location: Cytoplasm
  Evidence for the pathway: by sequence model
